Organism: Plasmodium falciparum 3D7
Source: Malaria Parasite Metabolic Pathways (MPMP)

Proteins in the map:
- PF3D7_1471400: diacylglycerol kinase, putative
- PF3D7_0104500: conserved protein, unknown function
- PF3D7_0105800: cyclin-dependent kinases regulatory subunit, putative
- PF3D7_0106100
- PF3D7_0111300: p-loop containing nucleoside triphosphate hydrolase, putative
- PF3D7_0207500: serine repeat antigen 6
- PF3D7_0214000: T-complex protein 1 subunit theta
- PF3D7_0218000
- PF3D7_0302200: cytoadherence linked asexual protein 3.2
- PF3D7_0302500
- PF3D7_0303000: N-ethylmaleimide-sensitive fusion protein
- PF3D7_0305200: grip domain-containing protein, putative
- PF3D7_0310400
- PF3D7_0313000: conserved Plasmodium protein, unknown function
- PF3D7_0316300: inorganic pyrophosphatase
- PF3D7_0317300
- PF3D7_0320300
- PF3D7_0322400
- PF3D7_0410300: protein phosphatase PPM1, putative
- PF3D7_0410800: conserved Plasmodium protein, unknown function
- PF3D7_0410900: conserved Plasmodium protein, unknown function
- PF3D7_0413600: 26S protease regulatory subunit 6B, putative; 26S proteasome AAA-ATPase subunit RPT3
- PF3D7_0415400
- PF3D7_0418500: trafficking protein particle complex subunit 3, putative
- PF3D7_0419800: 60S ribosomal protein L7ae/L30e, putative
- PF3D7_0424600: plasmodium exported protein (phistb)
- PF3D7_0505200
- PF3D7_0507600: protein caf40, putative
- PF3D7_0507800
- PF3D7_0509000
- PF3D7_0509100
- PF3D7_0512000: prefoldin subunit 6
- PF3D7_0513800: ras-related protein Rab-1A
- PF3D7_0519400: 40S ribosomal protein S24
- PF3D7_0520700
- PF3D7_0524400
- PF3D7_0526500: conserved Plasmodium protein, unknown function
- PF3D7_0527500
- PF3D7_0528000: proteasome maturation factor UMP1, putative
- PF3D7_0528100
- PF3D7_0529400: conserved Plasmodium protein, unknown function
- PF3D7_0532400: lysine-rich membrane-associated PHISTb protein
- PF3D7_0603400: trophozoite exported protein 1
- PF3D7_0604500
- PF3D7_0612100
- PF3D7_0616900: conserved Plasmodium protein, unknown function
- PF3D7_0621900: signal recognition particle subunit SRP68, putative
- PF3D7_0627700: transportin
- PF3D7_0704600: HECT-type E3 ubiquitin ligase UT
- PF3D7_0710200: conserved Plasmodium protein, unknown function
- PF3D7_0714000: histone H2B variant
- PF3D7_0719000: conserved Plasmodium protein, unknown function
- PF3D7_0723800
- PF3D7_0803700: tubulin gamma chain
- PF3D7_0807500: proteasome subunit alpha type-6, putative
- PF3D7_0811400: conserved protein, unknown function
- PF3D7_0812100: conserved protein, unknown function
- PF3D7_0823100: RWD domain-containing protein, putative
- PF3D7_0823300
- PF3D7_0903500: nucleoporin nup138, putative , Nup138
- PF3D7_0904500: prefoldin subunit 4, putative
- PF3D7_0905100
- PF3D7_0905900: coatomer subunit beta, putative
- PF3D7_0909600: conserved Plasmodium protein, unknown function
- PF3D7_0910100: exportin-T
- PF3D7_0912800: tRNA (adenine(58)-N(1))-methyltransferase non-catalytic subunit TRM6, putative
- PF3D7_0917600: pre-mRNA-splicing factor ATP-dependent RNA helicase PRP43, putative
- PF3D7_0922100: ubiquitin-like protein, putative
- PF3D7_1002700: conserved Plasmodium protein, unknown function
- PF3D7_1003800
- PF3D7_1004400: RNA-binding protein, putative
- PF3D7_1006700: conserved Plasmodium protein, unknown function
- PF3D7_1007700
- PF3D7_1007900: eukaryotic translation initiation factor 3 subunit d, putative
- PF3D7_1008100
- PF3D7_1008400: 26S protease regulatory subunit 4, putative
- PF3D7_1008800: nucleolar protein 5, putative
- PF3D7_1015000: FAD synthetase, putative
- PF3D7_1017600: conserved Plasmodium protein, unknown function
- PF3D7_1019000: eukaryotic translation initiation factor subunit eIF2A, putative
- PF3D7_1034000: Sec1 family protein, putative, SLY1
- PF3D7_1105600: translocon component PTEX88
- PF3D7_1106000: RuvB-like helicase 2
- PF3D7_1107200
- PF3D7_1107400: DNA repair protein RAD51
- PF3D7_1119300: splicing factor U2AF small subunit, putative
- PF3D7_1121700: ABC transporter F family member 2 protein GCN20
- PF3D7_1123100: calcium-dependent protein kinase 7
- PF3D7_1124600: ethanolamine kinase
- PF3D7_1130700: structural maintenance of chromosomes protein 1, putative
- PF3D7_1133200: conserved Plasmodium protein, unknown function
- PF3D7_1142100
- PF3D7_1142600: 60S ribosomal protein L35ae, putative
- PF3D7_1203500
- PF3D7_1205600: tetratricopeptide repeat protein, putative
- PF3D7_1206700: eukaryotic translation initiation factor 5, putative
- PF3D7_1208900: protein phosphatase ppm11, putative
- PF3D7_1213700: DNA-directed RNA polymerases I, II, and III subunit RPABC3, putative
- PF3D7_1213900: w2 domain-containing protein, putative
- PF3D7_1216900: DNA-binding chaperone, putative
- PF3D7_1218500: dynamin-like protein, putative
- PF3D7_1223100: cAMP-dependent protein kinase regulatory subunit
- PF3D7_1227100
- PF3D7_1229500: T-complex protein 1 subunit gamma
- PF3D7_1230800: pre-mRNA-splicing regulator, putative, WTAP
- PF3D7_1233600: asparagine and aspartate rich protein 1
- PF3D7_1235900: pre-mRNA-splicing factor SYF1, putative
- PF3D7_1239000
- PF3D7_1304100: DNA ligase I
- PF3D7_1304500: small heat shock protein, putative
- PF3D7_1315400: zinc finger (CCCH type) protein, putative
- PF3D7_1315900: exportin-T, putative
- PF3D7_1328500: alpha/beta-hydrolase, putative
- PF3D7_1331800: 60S ribosomal protein L23, putative
- PF3D7_1336900
- PF3D7_1343700: kelch protein K13
- PF3D7_1352800: vacuolar fusion protein MON1, putative
- PF3D7_1354300: large subunit rRNA methyltransferase, putative
- PF3D7_1355800: splicing factor 3B subunit 5, putative
- PF3D7_1357000: elongation factor 1-alpha
- PF3D7_1366400: rhoptry protein RHOP148
- PF3D7_1366600: signal recognition particle receptor alpha subunit
- PF3D7_1402300: 26S proteasome regulatory subunit RPN6
- PF3D7_1410200: CTP synthase
- PF3D7_1412100: mini-chromosome maintenance complex-binding protein, putative
- PF3D7_1416900: prefoldin subunit 2, putative
- PF3D7_1419400: conserved Plasmodium membrane protein, unknown function
- PF3D7_1426700: phosphoenolpyruvate carboxylase
- PF3D7_1427500: DNA mismatch repair protein MSH2, putative
- PF3D7_1438700: DNA primase small subunit
- PF3D7_1443400: WD repeat-containing protein, putative
- PF3D7_1446600: centrin-2
- PF3D7_1446700: mediator of RNA polymerase II transcription subunit 9
- PF3D7_1451700: calcineurin subunit B
- PF3D7_1455500: AP-1 complex subunit gamma, putative
- PF3D7_1459000: ATP-dependent RNA helicase DBP5
- PF3D7_1468800
- PF3D7_1472000: pre-mRNA-splicing factor ISY1, putative
- PF3D7_1473700: nucleoporin NUP116/NSP116, putative

Pathway name: Interactome of mitochondrial 2-Cys peroxiredoxin

Category: Physiology > Mitochondrial functions
